Cycloartenol (cpd01306) in ModelSEED biochemistry

formula C30H50O, charge 0, mass 426.0; SMILES CC(C)=CCC[C@@H](C)[C@H]1CC[C@@]2(C)[C@@H]3CC[C@H]4C(C)(C)[C@@H](O)CC[C@@]45C[C@@]35CC[C@]12C; InChIKey ONQRKEUAIJMULO-YBXTVTTCSA-N

Synonyms: (3beta,9beta)-9,19-cyclolanost-24-en-3-ol; 9beta,19-Cyclo-24-lanosten-3beta-ol; 9beta,19-cyclo-24-lanosten-3beta-ol; cycloart-24(25)-enol

KEGG C01902; MetaCyc CYCLOARTENOL; ChEBI 17030; BiGG cyart

Formed in:
- Squalene 2,3-oxide <=> Cycloartenol (rxn02291, EC 5.4.99.8)
- S-Adenosyl-homocysteine + H+ + 24-Methylenecycloartanol => S-Adenosyl-L-methionine + Cycloartenol (rxn07312, EC 2.1.1.41)
- NADP + 24(25)-dihydrocycloartenol => NADPH + H+ + Cycloartenol (rxn45437)
Consumed in:
- Cycloartenol <=> Zymosterol + Propene (rxn02672)
- S-Adenosyl-L-methionine + Cycloartenol <=> S-Adenosyl-homocysteine + H+ + (24R)-24-Methylcycloarta-25-en-3-beta-ol (rxn04013, EC 2.1.1.142)
- Cycloartenol <=> Zymosterol (rxn06477)
- H+ + Cycloartenol + Demethylated-methyl-acceptors <=> 31-norcycloartenol + Methylated-methyl-acceptors (rxn22205, EC 2.1.1.-)
- NADH + O2 + H+ + Cycloartenol + FERRICYTOCHROME-B5 <=> H2O + NAD + 30-hydroxycycloartenol + FERROCYTOCHROME-B5 (rxn22256, EC 1.14.13.-)
- Cycloartenol + 2 NADH-P-OR-NOP <=> 24(25)-dihydrocycloartenol + 2 NAD-P-OR-NOP (rxn23914)
- 2 NADPH + Cycloartenol <=> 2 NADP + 24(25)-dihydrocycloartenol (rxn37238)
- 2 NADH + Cycloartenol <=> 2 NAD + 24(25)-dihydrocycloartenol (rxn37239)
- O2 + 2 H+ + Cycloartenol + 2 FERROCYTOCHROME-B5 <=> H2O + 30-hydroxycycloartenol + 2 FERRICYTOCHROME-B5 (rxn46533)
- 3 O2 + 5 H+ + Cycloartenol + 6 FERROCYTOCHROME-B5 <=> 4 H2O + 4alpha-carboxy,4beta,14alpha-dimethyl-9beta,19-cyclo-5alpha-cholest-24-en-3beta-ol + 6 FERRICYTOCHROME-B5 (rxn47713)
- S-Adenosyl-L-methionine + Cycloartenol <=> S-Adenosyl-homocysteine + H+ + cyclolaudenol (rxn48811)
- O2 + 2 H+ + Cycloartenol + 2 FERROCYTOCHROME-B5 <=> H2O + 2 FERRICYTOCHROME-B5 + (3beta,9beta)-4alpha-demethyl-4alpha-methylhydroxy-9,19-cyclolanost-24-en-3-ol (rxn57828)
- 3 O2 + 5 H+ + Cycloartenol + 6 FERROCYTOCHROME-B5 <=> 4 H2O + 6 FERRICYTOCHROME-B5 + (3beta,9beta)-4alpha-demethyl-4alpha-carboxy-9,19-cyclolanost-24-en-3-ol (rxn58570)